erythro-tetrahydrobiopterin biosynthesis I

3 reactions in ModelSEED biochemistry, ordered through shared intermediates.

1. GTP 7,8-8,9-dihydrolase (rxn00299): H2O + GTP => Formate + H+ + 7,8-Dihydroneopterin 3'-triphosphate. EC 3.5.4.16
2. 2-amino-4-hydroxy-6-(erythro-1,2,3-trihydroxypropyl) dihydropteridine triphosphate lyase (rxn02986): 7,8-Dihydroneopterin 3'-triphosphate <=> Triphosphate + 6-Pyruvoyltetrahydropterin. EC 4.2.3.12
3. R08208 (rxn11742): 2 NADP + Tetrahydrobiopterin <=> 2 NADPH + 2 H+ + 6-Pyruvoyltetrahydropterin. EC 1.1.1.153; dG'0 14.0 +/- 0.7 kcal/mol (eQuilibrator)

Classes: Tetrahydrobiopterin Biosynthesis; Cofactor, Prosthetic Group, Electron Carrier, and Vitamin Biosynthesis